Pathway figure: Metabolic pathways and signaling in cancer
Paper: Shining a light on metabolic vulnerabilities in non-small cell lung cancer. Catríona M. Dowling, et al. Biochim Biophys Acta Rev Cancer. ;1875(1):188462-188462. PMC7836022, F1
Automatic matches of the figure's words to Homo sapiens gene names (unchecked): MAL, MYC, CIT

Caption: The key metabolic processes are highlighted in orange. Glycolysis is a 10-step process that converts glucose to pyruvate releasing energy in the form of ATP and NADH. The pentose phosphate pathway (PPP) generates NADPH used for the biosynthesis of fatty acids, cholesterol and reduced glutathione. In addition, the PPP generates ribose-5-phosphate required for the synthesis of purines, pyrimidines, nucleotides and nucleic acids. In the mitochondria, glycolytic-derived pyruvate is fed into the tricarboxylic acid (TCA) cycle. TCA cycle dehydrogenases consume NAD+ to produce NADH. Each turn in the cycle forms three NADH molecules. Nucleotide synthesis provides molecules that make up the nucleic acids RNA and DNA. Lipid synthesis is the synthesis of fatty acids from acetyl Co-A and malonyl-CoA precursors via fatty acid synthases. Glutaminolysis is a series of biochemical reactions that converts glutamine to α-ketoglutarate. This takes place outside and inside the mitochondria. GSH (glutathione) synthesis is the synthesis of GSH from glutamate, cysteine, and glycine. The grey shapes represent the signaling events that influence cancer metabolism. RAS activates the transcriptional program for metabolic enzymes through the activation of the RAF/MEK/ERK pathway leading to upregulation of the MYC transcription factor. MYC promotes metabolic phenotypes through transcriptional regulation of key metabolic genes. Receptor tyrosine kinases (RTKs) activate PI3K/AKT/mTORC1 signaling. Through a series of downstream effectors mTORC1 promotes anabolic growth by converting available nutrients for lipid, nucleotide and protein synthesis. Mutant LKB1 results in the hyper-activation of mTORC1 signaling and elevated HIF signaling and glycolysis. Reactive oxygen species (ROS) are generated by the electron transport chain (complex I and III) on the mitochondria membrane and activate HIF signaling. 6PG, 6-P-gluconate; R5P, Ribose-5-phosphate; Ser, Serine; Gly, Glycine; G6PL, glucose-6-phosphogluconolactone; G6P, glucose-6-phosphate; G3P, glyceraldehyde-3-phosphate; 3PG, 3-phosphoglycerate; Pyr, pyruvate; Lac, Lactate; Cit, citrate; α-KG, α-ketoglutarate; Suc, succinate; Fum, fumarate; Mal, malate; Asp, aspartate; OAA, oxaloacetate; Gln, glutamine; Glu, glutamate; EAA, essential amino acids.
